fenbufen
Mus musculus, Comparative Toxicogenomics Database, MeSH C010725

Interactions in context:
- 7-nitroindazole inhibits the reaction [[Enoxacin co-treated with fenbufen] results in increased activity of NOS1 protein] (PMID 9623721)
- [Enoxacin co-treated with fenbufen] results in increased activity of NOS1 protein (PMID 9623721)

Effects on cell and tissue processes:
- fenbufen inhibits the reaction [[9-cis-retinal results in increased cellular response to high light intensity] which results in increased cell death], in Photoreceptor Cells, Cell Line (PMID 24519941)
